Pathway figure: Review of Duhuo Jisheng decoction mechanisms in intervertebral disc degeneration in vitro and animal studies
Paper: A review of Duhuo Jisheng decoction mechanisms in intervertebral disc degeneration in vitro and animal studies. Daqian Zhou, et al. J Orthop Surg Res. 2023;18:436. PMC10273736, F5
Text mining of the figure suggests these Homo sapiens genes: TH, TNF, MT-CO2

Caption: Diagram of the relationship between intestinal flora dysbiosis and intervertebral disc degeneration. The Bacteroidetes acts on the NF-κB signaling pathway to produce an inflammatory response, and Clostridium perfringens in the Firmicutes, which slows disc degeneration by modulating immunity with the release of anti-inflammatory factors
